Amiloride-sensitive cation channel 4 (gene ACCN4, UniProt Q96FT7, HMDBP09055, locus 2q35); also called ASIC4, Acid-sensing ion channel 4, Amiloride-sensitive cation channel 4, pituitary

Organism: Homo sapiens
Location: Membrane; Multi-pass membrane protein
General function: Involved in sodium channel activity
Specific function: Probable cation channel with high affinity for sodium. In vitro, has no proton-gated channel activity
Domains: ASC (PF00858)

Associated metabolites:
Sodium

Gene Ontology:
Component: cell part; membrane
Function: transporter activity; sodium channel activity; cation channel activity; ion channel activity; ion transmembrane transporter activity; substrate-specific transmembrane transporter activity; transmembrane transporter activity
Process: cation transport; ion transport; monovalent inorganic cation transport; sodium ion transport; transport; establishment of localization

References:
PMID 15815621, PMID 15489334, PMID 10852210, PMID 11571555